Drug group: Ibuprofen
KEGG drug group DG00245

## Class
- Anti-inflammatory
- DG01504  Nonsteroidal anti-inflammatory drug (NSAID)
- DG01908  Anti-inflammatory drug, propionic acid derivative
- Metabolizing enzyme substrate
- DG01642  CYP2C9 substrate

## Members
- D00126  Ibuprofen (JP19/USP/INN)  <JP/US>
- D01122  Ibuprofen piconol (JP19/USAN)  <JP>
- D04490  Ibuprofen aluminum (USAN)
- D06606  Ibuprofen lysine (USAN); Ibuprofen L-lysine (JAN)  <JP/US>
- D08058  Ibuprofen arginine salt
- D08059  Ibuprofen sodium
- D09760  Ibuprofen sodium (USAN)
- D12597  Ibuprofen trelamine (USAN)
- D12598  Ibuprofen trelamine hydrochloride (USAN)

## Comment
- ATC code: C01EB16 G02CC01 M01AE01 M02AA13 R02AX02
